Pathway figure: Schematic overview of the results from the present study indicating WNT-5A secretion from astrocytes and the WNT-5A-induced signaling pathway towards ERK1/2 regulating distinct aspects of the proinflammatory transformation of microglia
Paper: Heterotrimeric G protein-dependent WNT-5A signaling to ERK1/2 mediates distinct aspects of microglia proinflammatory transformation. Carina Halleskog, et al. J Neuroinflammation. 2012;9:111-111. PMC3458933, F7
Candidate Homo sapiens genes, from OCR of the figure and alias matching: WNT5A, MMP13, MMP9

Caption: Schematic overview of the results from the present study indicating WNT-5A secretion from astrocytes and the WNT-5A-induced signaling pathway towards ERK1/2 regulating distinct aspects of the proinflammatory transformation of microglia. Pharmacological inhibitors used in the study: D4476, pertussis toxin (PTX), M119, BAPTA-AM, U73122, bisindolaleiimide (BIS), SL327. Abbreviations: AC, adenylyl cyclase; cAMP, cyclic AMP; DAG, diacylglycerol; DVL, disheveled; ERK1/2, extracellular signal-regulated kinases 1/2; FZD, Frizzled; IP3, inositoltriphosphate; MEK1/2, MAPK/ERK kinase 1/2; MMP, matrix metalloprotease; PLC, phospholipase C; PKC, Ca2+-dependent protein kinase; Gi, heterotrimeric G proteins of the Gi/o family; WNT, Wingless/int-1.
